Biotin biosynthesis in Novosphingobium aromaticivorans (strain ATCC 700278 / DSM 12444 / CCUG 56034 / CIP 105152 / NBRC 16084 / F199)

Class: Cofactor biosynthesis

Sub-pathway: biotin from 7,8-diaminononanoate
Step 1 of 2: ATP-dependent dethiobiotin synthetase BioD, gene bioD (Saro_0717), UniProt Q2GAF9, EC 6.3.3.3
  (7R,8S)-7,8-diammoniononanoate + CO2 + ATP = (4R,5S)-dethiobiotin + ADP + phosphate + 3 H(+) [RHEA:15805]
  Cofactors: Mg(2+)
  Location: Cytoplasm
  Evidence for the pathway: by sequence model
Step 2 of 2: Biotin synthase, gene bioB (Saro_0719), UniProt Q2GAF7, EC 2.8.1.6
  (4R,5S)-dethiobiotin + (sulfur carrier)-SH + 2 reduced [2Fe-2S]-[ferredoxin] + 2 S-adenosyl-L-methionine = (sulfur carrier)-H + biotin + 2 5'-deoxyadenosine + 2 L-methionine + 2 oxidized [2Fe-2S]-[ferredoxin] [RHEA:22060]
  Cofactors: [4Fe-4S] cluster, [2Fe-2S] cluster
  Function: Catalyzes the conversion of dethiobiotin (DTB) to biotin by the insertion of a sulfur atom into dethiobiotin via a radical-based mechanism.
  Evidence for the pathway: by sequence model
